NSC 366140
Homo sapiens, Comparative Toxicogenomics Database, MeSH C064541

Interactions in context:
- XIAP protein results in increased susceptibility to NSC 366140 (PMID 10815900)
